Kinetic measurements of one enzymatic reaction
Hordeum vulgare: homogentisate geranylgeranyltransferase (EC 2.5.1.116), HGGT (Q7XB14). Source: Vitamin E biosynthesis: functional characterization of the monocot homogentisate geranylgeranyl transferase (PMID 21223386).
  - forward direction; recombinant; 25 °C; concentration(Geranylgeranyl diphosphate) 1e-06 to 1e-05 M, concentration(unknown compound) 1 mg/ml, Km(Geranylgeranyl diphosphate) 1.4e-07 ± 2e-08 M, Vmax 7.167e-12 mol s^-1 g^-1, concentration(Homogentisate) 4.5e-06 M

Reaction: Geranylgeranyl diphosphate + Homogentisate <-> CO2 + Diphosphate + 2-Methyl-6-geranylgeranylbenzoquinol (SABIO-RK)